Pathway figure: Toll signaling pathway
Paper: Specificity and signaling in the Drosophila immune response. N Silverman, et al. Invertebrate Surviv J. ;6(2):163-174. PMC3101770, F1
Possible Drosophila melanogaster genes, matched automatically to the figure's text: modSP, grass, SPE, Dif

Caption: Toll signaling pathway. The Toll signaling pathway and its multiple modes of activation in the Drosophila immune response. Three distinct mechanisms for microbial recognition, leading to the cleavage of Spätzle and activation of Toll, are illustrated. The mechanisms include peptidoglycan detection, by PGRP-SA, PGRP-SD and GNBP1, β-glucan detection through GNBP3, and protease activity sensing via the serine protease Persephone. All these detection modalities lead to the activation of the Spätzle processing enzyme (SPE) which converts this cytokine into its active form, for binding and activating Toll. The intracellular signal transduction downstream of Toll is very similar to the MyD88-dependent pathway, which functions downstream of most mammalian TLRs. The key features of this pathway include a trimeric receptor associated complex, containing MyD88, Tube and Pelle, which ultimately lead to the phosphorylation and degradation of the IκB homology Cactus and the nuclear translocation of NF-κB homologs Dif and Dorsal.
